Paper: PMC6680216
Pathway figure: Paving the Way for Lignin Valorisation: Recent Advances in Bioengineering, Biorefining and Catalysis
